SDHA (Homo sapiens): relations recorded in Comparative Toxicogenomics Database
Gene-to-gene relations here were derived automatically, often by joining two papers through a shared chemical. They need not mean that one gene acts on the other.

SDHA has its expression controlled by BNIP3L [PMID 24755393]; INS [PMID 28628672]; TF [PMID 34323617].
SDHA has its state changed by OGA.
SDHA is affected by (R)-pantothenic acid [PMID 34323617]; 1-chloro-2,4-dinitrobenzene; 3-chloropropane-1,2-diol [PMID 27732882]; 3-isobutyl-1-methyl-7H-xanthine [PMID 28628672, 34323617]; 4,4'-sulfonyldiphenol [PMID 28628672]; 6-chloro-2,3,4,9-tetrahydro-1H-carbazole-1-carboxamide [PMID 24178296]; Arsenic [PMID 21514422]; Arsenic Trioxide [PMID 25419056]; Bisphenol B [PMID 34186270]; Copper [PMID 20971185]; Delta(9)-tetrahydrocannabinol [PMID 29691375]; N-methyl-4-phenylpyridinium; Radon [PMID 32198912]; Resveratrol [PMID 24178296, 24365713]; Rosiglitazone [PMID 24374061]; Thyroxine [PMID 34323617]; U0126 [PMID 12710931]; acrolein [PMID 32699268]; acrylamide [PMID 32763439]; aflatoxin B1 [PMID 30157460]; all-trans-retinoic acid [PMID 33167477]; alpha-pinene [PMID 32699268]; atrazine [PMID 22378314, 22982499, 27114639]; benzo[a]pyrene [PMID 24464499, 27901495, 32717239]; benzo[e]pyrene [PMID 30157460].
SDHA is affected by biotin [PMID 34323617]; bisphenol A [PMID 21786754, 30903817, 34186270, 37567409]; bisphenol F [PMID 28628672, 34186270]; chromium(6+) [PMID 22886373]; cisplatin [PMID 27392435]; copper(II) sulfate [PMID 19549813]; curcumin [PMID 17198877]; dexamethasone [PMID 28628672, 34323617]; doxorubicin [PMID 29803840]; enzyme inhibitor [PMID 23301498]; indometacin [PMID 28628672]; ivermectin [PMID 32959892]; lipopolysaccharide [PMID 31059760]; methapyrilene [PMID 30157460]; methyl methanesulfonate [PMID 23649840, 26011545]; ochratoxin A [PMID 24755393]; ozone [PMID 32699268, 35430440]; paracetamol [PMID 29067470, 31059760, 33387578]; pyrroloquinoline quinone [PMID 28578007]; quercetin [PMID 19207037]; quinoxyfen [PMID 34323617]; ribonucleotide; rotenone [PMID 24374061]; sodium arsenite [PMID 34032870]; thapsigargin [PMID 22378314].
SDHA is affected by tofacitinib [PMID 25487280]; triclosan [PMID 30510588]; tunicamycin [PMID 22378314]; volatile organic compound [PMID 32699268]; vorinostat [PMID 20543569].